PCGF1 (polycomb group ring finger 1)
Homo sapiens, CollecTRI2

Regulator class: candidate transcription cofactor
Content: signed links from curated resources and from text mining of abstracts (ExTRI2); counts in brackets are statements of an increase or a decrease

Activated targets (6):
- POU5F1 (POU class 5 homeobox 1): ExTRI2, NTNU Curated (2 up, 0 down); PMID 24113379
- PROM1 (prominin 1): ExTRI2 (2 up, 0 down); PMID 28394339
- SOX2 (SRY-box transcription factor 2): ExTRI2 (2 up, 0 down); PMID 24113379, 28394339
- KDM6A (lysine demethylase 6A): ExTRI2; PMID 34148069
- KMT2A (lysine methyltransferase 2A): ExTRI2; PMID 34148069
- DPPA4 (developmental pluripotency associated 4): ExTRI2; PMID 26687479

Repressed targets (8):
- CDKN1A (cyclin dependent kinase inhibitor 1A): ExTRI2 (0 up, 4 down); PMID 17088287, 36932196
- HMGA2 (high mobility group AT-hook 2): ExTRI2; PMID 36443290
- HOXA7 (homeobox A7): ExTRI2; PMID 18460542
- HOXA11 (homeobox A11): ExTRI2 (0 up, 4 down); PMID 36815373
- CDH1 (cadherin 1): ExTRI2; PMID 24845104
- BCL2 (BCL2 apoptosis regulator): ExTRI2; PMID 28849208
- SOX2-OT (SOX2 overlapping transcript): ExTRI2; PMID 33294436
- RDH16 (retinol dehydrogenase 16): ExTRI2; PMID 28394339

Targets with no sign in the literature, given a positive sign by the database's default rules (2):
- BCOR (BCL6 corepressor): ExTRI2; PMID 32628469
- NANOG (Nanog homeobox): ExTRI2; PMID 24113379
